LCP2: innate immunity interactions
Curated in InnateDB. Organism: Homo sapiens.

APP interacts with LCP2 (physical association). protein array, PMID 21832049
FYB interacts with LCP2 (physical association). coimmunoprecipitation, T cell, T-lymphocyte cell line, PMID 19812192; coimmunoprecipitation, PMID 9207119; affinity chromatography technology, PMID 9207119; anti bait coimmunoprecipitation, PMID 20534575
Grap2 interacts with LCP2 (physical association). mass spectrometry studies of complexes, PMID 12773374; pull down, T cell, T-lymphocyte cell line, PMID 19523899
LCP2 interacts with APBB1IP (physical association). coimmunoprecipitation, T cell, T-lymphocyte cell line, PMID 19812192
LCP2 interacts with RAP1A (physical association). coimmunoprecipitation, T cell, T-lymphocyte cell line, PMID 19812192
LCP2 physically interacts with ITK (physical interaction). gst pull down, PMID 15388330; unspecified method, PMID 10556826; pull down, PMID 10636929; enzymatic study, PMID 12190313
LCP2 physically interacts with NCK1 (physical interaction). gst pull down, PMID 15388330; affinity chromatography technology, PMID 9846482; pull down, PMID 10229072; unspecified method, PMID 15558067; isothermal titration calorimetry, PMID 20562827; cosedimentation in solution, PMID 20562827
NCK1 interacts with LCP2 (physical association). anti bait coimmunoprecipitation, T cell, T-lymphocyte cell line, PMID 9846482; pull down, PMID 15929943; affinity chromatography technology, PMID 15388330; affinity chromatography technology, PMID 22267732; fluorescent resonance energy transfer, PMID 20562827
PIK3R1 physically interacts with LCP2 (physical interaction). anti tag coimmunoprecipitation, kidney cell line, PMID 15388330; two hybrid, PMID 15388330; coimmunoprecipitation, T cell, T-lymphocyte cell line, PMID 15388330; gst pull down, PMID 15388330
Phosphorylation of LCP2 by SYK (phosphorylation; SYK as enzyme, LCP2 as enzyme target). anti tag coimmunoprecipitation, kidney cell line, PMID 15388330
SKAP1 interacts with LCP2 (physical association). coimmunoprecipitation, T cell, T-lymphocyte cell line, PMID 19812192
VAV1 interacts with LCP2 (physical association). gst pull down, PMID 15388330; gst pull down, myeloblast, promyelocytic leukemia cell line, PMID 11331248; coimmunoprecipitation, PMID 9846482; pull down, PMID 8703037